EC 2.7.13.3: histidine kinase (BRENDA) (part 15 of 16)

Protein in Pseudomonas putida KT 2240: PP_0887 (Q88PG3) (sensor protein, the two components are encoded by PP_0887 (roxS, sensor protein) and PP_0888 (roxR, response regulator) which are transcribed in a single unit.) [Fernandez-Pinar 2008]; PP_2157 (Q88KY2) [Quaranta 2009]
Natural substrates and products in Pseudomonas putida KT 2240: significant number of genes are influenced directly or indirectly by the RoxSR two-component system. 173 genes are found showing reduced expression in EU58 (RoxSR mutant strain) in comparison to the wild type, whereas 84 genes are upregulated in the mutant [Fernandez-Pinar 2008]; The two-component system is implicated in redox signaling and cytochrome oxidase activity, in expression of the cell density-dependent gene ddcA and in bacterial colonization of plant surfaces. The RoxS/RoxR regulon includes genes involved in sugar and amino acid metabolism and the sulfur starvation response and elements of the respiratory chain (a cbb3 cytochrome oxidase, Fe-S clusters, and cytochrome c-related proteins) or genes participating in the maintenance of the redox balance. The RoxS/RoxR system controls a broad set of functions that have an influence on energy metabolism, such as formaldehyde and formate dehydrogenases. [Fernandez-Pinar 2008]

Protein in Candida albicans: studied in [Li 2009b]
Substrates and products in Candida albicans: Cek1p phosphorylation via Sho1p does not require histidine kinase Chk1p [Li 2009b]
Function in Candida albicans: physiological function (histidine kinase Chk1p HK is part of a functionally similar but parallel pathway to the Sho1p-Cek1p pathway that confers resistance to the cell wall inhibitors Congo red and calcofluor white) [Li 2009b]
Names used in Candida albicans: Chk1p [Li 2009b]

Protein in Arabidopsis thaliana Col-0: studied in [Yuan 2016]; AHK5 (Q3S4A7) [Pham 2012]; CKI1 (O22267) [Deng 2010]
Natural substrates and products in Arabidopsis thaliana Col-0: CKI1 interacts with proteins AHP2 and AHP3, but CKI1 is incapable of binding to cytokinins [Deng 2010]

Protein in Streptococcus mutans ATCC 700610: covS (Q8DT64) [Wang 2013a]
Natural substrates and products in Streptococcus mutans ATCC 700610: ATP + protein L-histidine -> ADP + protein N-phospho-L-histidine [Wang 2013a]; ATP + VicR L-histidine -> ADP + VicR N-phospho-L-histidine [Wang 2013a]
Substrates and products in Streptococcus mutans ATCC 700610: VicK performs autophosphorylation for self-activation. VicK can also act as a phosphatase dephosphorylating phosphorylated VicR [Wang 2013a]

Protein in Clostridium perfringens: Q0SWH0 [Freedman 2019]
Substrates and products in Clostridium perfringens: ATP + Spo0A-L-histidine -> ADP + Spo0A-N-phospho-L-histidine [Freedman 2019]
Function in Clostridium perfringens: physiological function (a CPR0195 null mutant makes 1000fold fewer spores than its wild-type parent and produces no detectable enterotoxin. CPR0195 functions early during sporulation, i.e., prior to production of sporulation-associated sigma factors. The CPR0195 kinase domain can autophosphorylate and phosphorylate Spo0A) [Freedman 2019]
Names used in Clostridium perfringens: CPR0195 [Freedman 2019]

Protein in Streptomyces peucetius subsp. caesius: A0A223FZA5 [Pokhrel 2018]
Function in Streptomyces peucetius subsp. caesius: metabolism (the expression level of ohkAsp exerts different effects on the transcriptional level of genes responsible for regulation of doxorubicin/daunorubicin production, efflux system, cofactor supply and developmental genes) [Pokhrel 2018]
Localisation in Streptomyces peucetius subsp. caesius: membrane [Pokhrel 2018]
Names used in Streptomyces peucetius subsp. caesius: ohkAsp [Pokhrel 2018]

Protein in Burkholderia pseudomallei: irlS (I1WSZ3) [Jones 1997]
Natural substrates and products in Burkholderia pseudomallei: the two-component regulatory system irlR-irlS is involved in invasion of eukaryotic cells and heavy-metal resistance in Burkholderia pseudomallei [Jones 1997]
Names used in Burkholderia pseudomallei: sensor protein irlS [Jones 1997]

Protein in Shigella flexneri: dcuS (P59341), barA (P59342) [Jin 2002]
Names used in Shigella flexneri: sensor protein dcuA [Jin 2002]; sensor protein dcuS [Jin 2002]

Protein in Proteus hauseri: ntrB (P28788) [Steglitz-Morsdorf 1993]
Cloning in Proteus hauseri: no heterologous expression of NRII in Escherichia coli [Steglitz-Morsdorf 1993]
Names used in Proteus hauseri: nitrogen regulation protein NR(II) [Steglitz-Morsdorf 1993]

Protein in Paracoccus denitrificans: moxY (P29905) [Harms 1993]
Natural substrates and products in Paracoccus denitrificans: moxY is part of the two-component regulatory system controlling methanol dehydrogenase synthesis [Harms 1993]
Names used in Paracoccus denitrificans: methanol utilization control sensor protein moxY [Harms 1993]

Protein in Saccharomyces cerevisiae: SLN1 (P39928) [Churcher 1997, Maeda 1994, Ota 1993]
Natural substrates and products in Saccharomyces cerevisiae: the two-component system regulates an osmosensing MAP kinase cascade [Maeda 1994]
Names used in Saccharomyces cerevisiae: osmolarity two-component system protein SLN1 [Churcher 1997, Maeda 1994, Ota 1993]

Protein in Shigella dysenteriae: phoR (P45609) [Lee 1989]
Natural substrates and products in Shigella dysenteriae: enzyme is involved in regulation of the phosphate regulon [Lee 1989]
Names used in Shigella dysenteriae: phosphate regulon sensor protein phoR [Lee 1989]

Protein in Azospirillum brasilense: P45670, P45675 [Machado 1995]
Names used in Azospirillum brasilense: nitrogen regulation protein ntrB [Machado 1995]; nitrogen regulation protein ntrY homolog [Machado 1995]

Protein in Xanthomonas campestris: rpfC (P0C0F6) (pv. campestris) [da Silva 2002, Tang 1991]
Natural substrates and products in Xanthomonas campestris: enzyme is involved in positive regulation of synthesis of extracellular enzymes and polysaccharide in Xanthomonas campestris pathovar campestris [Tang 1991]
Names used in Xanthomonas campestris: sensory/regulatory protein rpfC [da Silva 2002, Tang 1991]

Protein in Mycobacterium leprae: senX3 (P54883), choD (Q9CCV1) [Cole 2001]
Names used in Mycobacterium leprae: sensor histidine kinase mtrB [Cole 2001]; sensor-like histidine kinase senX3 [Cole 2001]

Protein in Treponema pallidum: cheA (P96123) [Fraser 1998, Greene 1997]
Natural substrates and products in Treponema pallidum: the enzyme is involved in chemotaxis [Greene 1997]
Names used in Treponema pallidum: chemotaxis protein cheA [Fraser 1998, Greene 1997]

Protein in Cupriavidus necator: czcS (Q44007) [Van der Lelie 1997]
Natural substrates and products in Cupriavidus necator: ATP + a protein -> ADP + a phosphoprotein (the two-component regulatory system CzcS/CzcR is involved in transcriptional control of heavy-metal homoeostasis in Alcaligenes eutrophus) [Van der Lelie 1997]
Names used in Cupriavidus necator: sensor protein czcS [Van der Lelie 1997]

Protein in Listeria monocytogenes: cheA (Q48768) [Dons 1994, Glaser 2001]
Natural substrates and products in Listeria monocytogenes: ATP + a protein -> ADP + a phosphoprotein (enzyme is involved in signal transduction controlling chemotaxis) [Dons 1994]
Names used in Listeria monocytogenes: chemotaxis protein cheA [Dons 1994, Glaser 2001]

Protein in Ralstonia solanacearum: phcR (Q8XVU0), phcS (Q8XVU1) [Salanoubat 2002]
Names used in Ralstonia solanacearum: transmembrane sensor histidine kinase transcription regulator protein [Salanoubat 2002]; TWO component response regulator transcription regulator protein [Salanoubat 2002]

Protein in Deinococcus radiodurans: bphP (Q9RZA4) [Davis 1999, White 1999]
Natural substrates and products in Deinococcus radiodurans: ATP + a protein -> ADP + a phosphoprotein (Deinococcus radiodurans bacteriophytochrome functions as a light-regulated histidine kinase, which helps protect the bacterium from visible light) [Davis 1999]
Names used in Deinococcus radiodurans: bacteriophytochrome (phytochrome-like protein) [Davis 1999, White 1999]

Protein in Passiflora edulis: ETR1 (Q9ZWL6) [Mita 1998]
Source tissue in Passiflora edulis: fruit (the level of expression of PE-ETR1 does not significantly change over the course of ripening, however, the mRNA levels of PE-ETR1 is much higher in arils than in seeds) [Mita 1998]
Names used in Passiflora edulis: ethylene receptor (PE-ETR1) [Mita 1998]

Protein in Pyricularia grisea: MCOR33_008479 (Q9C1U1) [Motoyama 2005]
Cloning in Pyricularia grisea: expression of Hik1 can confer fungicide-sensitivity to Saccharomyces cerevisiae. This requires both the histidine kinase and the response response regulator domain of Hik1 [Motoyama 2005]
Names used in Pyricularia grisea: Hik1 [Motoyama 2005]

Protein in Salmonella enterica: studied in [Khorchid 2006]
Application in Salmonella enterica: medicine (significance in pathological virulence of Salmonella enterica, seductive target for anti-bacterial therapeutic development) [Khorchid 2006]
Names used in Salmonella enterica: histidine kinase [Khorchid 2006]

Protein in Aeromonas hydrophila: AHA_3297 (A0KND7) [Fazil 2009]
Names used in Aeromonas hydrophila: sensor histidine kinase [Fazil 2009]; SHK [Fazil 2009]

Protein in Talaromyces marneffei: studied in [Wang 2009]
Function in Talaromyces marneffei: physiological function (HHK1 regulates polar growth, sporulation, and cell wall composition) [Wang 2009]
Names used in Talaromyces marneffei: HHK1 [Wang 2009]

Protein in Brucella abortus 2308: BAB2_0652 (Q2YKK7) [Sycz 2015]
Natural substrates and products in Brucella abortus 2308: ATP + protein L-histidine -> ADP + protein N-phospho-L-histidine [Sycz 2015]; LOVHK is able to phosphotransfer to the central regulator of the GSR system in Brucella, specific interaction with its cognate response regulators [Sycz 2015]

Protein in Aspergillus fumigatus: studied in [Boehmer 2020]
Function in Aspergillus fumigatus: physiological function (TcsC is required for wild-type-like growth on Czapek-Dox medium and a normal resistance to certain oxidative stressors. An increased resistance to the cell wall disturbing agents Congo red and Calcofluor white is found for the TcsC mutant) [Boehmer 2020]
Names used in Aspergillus fumigatus: TcsC [Boehmer 2020]

Protein in Lactiplantibacillus plantarum C11: plnB (Q48828) [Diep 1995, Diep 1996, Diep 1994]
Natural substrates and products in Lactiplantibacillus plantarum C11: DNA sequences of plnB reveals that the product closely resembles members of bacterial two-component signal transduction systems. The finding that plnABCD are transcribed from a common promoter suggests that the biological role played by the bacteriocin is somehow related to the regulatory function of the two-component system located on the same operon [Diep 1994]

Protein in Mycobacterium tuberculosis variant bovis: senX3 (P0A601) [Supply 1997]
Names used in Mycobacterium tuberculosis variant bovis: sensor-like histidine kinase senX3 [Supply 1997]

Protein in Burkholderia pseudomallei 1026b: irlS (I1WSZ3) [Jones 1997]
Natural substrates and products in Burkholderia pseudomallei 1026b: the two-component regulatory system irlR-irlS is involved in invasion of eukaryotic cells and heavy-metal resistance in Burkholderia pseudomallei [Jones 1997]

Protein in Brassica oleracea: ETR1 (O49230) [Brandenburg.S.A.; Williamson 1998]
Names used in Brassica oleracea: ethylene receptor [Brandenburg.S.A.; Williamson 1998]

Protein in Bradyrhizobium sp.: ntrB (P10578) (ntrB (P10578): parasponia; RP501 P10578 parasponia) [Nixon 1986]
Names used in Bradyrhizobium sp.: nitrogen regulation protein ntrB [Nixon 1986]

Protein in Agrobacterium tumefaciens 15955: virA (P10799) [Morel 1989]
Natural substrates and products in Agrobacterium tumefaciens 15955: membrane-bound sensor of plant signal molecules [Morel 1989]

Protein in Escherichia coli O9:K30:H12: rcsC (P0DMC6) [Jayaratne 1993]
Natural substrates and products in Escherichia coli O9:K30:H12: RcsC is the sensor components of the two-component regulatory system which regulates expression of the slime polysaccharide colanic acid. rcs system is essential for expression of high levels of the group I capsular polysaccharide in lon+ E. coli K30 [Jayaratne 1993]

Protein in Bordetella bronchiseptica: bvgS (P26762) [Arico 1991]
Names used in Bordetella bronchiseptica: virulence sensor protein bvgS precursor [Arico 1991]

Protein in Bordetella parapertussis: bvgS (P40330) [Arico 1991]
Names used in Bordetella parapertussis: virulence sensor protein bvgS precursor [Arico 1991]

Protein in Vibrio alginolyticus: ntrB (P19906) [Maharaj 1989]
Names used in Vibrio alginolyticus: nitrogen regulation protein ntrB [Maharaj 1989]

Protein in Lactococcus lactis: nisK (P42707) (subsp. lactis) [Engelke 1994]
Names used in Lactococcus lactis: nisin biosynthesis sensor protein nisK [Engelke 1994]

Protein in Clostridium acetobutylicum: kdpD (P94608) [Nolling 2001, Treuner-Lange 1997]
Names used in Clostridium acetobutylicum: sensor protein kdpD [Nolling 2001, Treuner-Lange 1997]

Protein in Enterococcus faecium BM4147: vanS (Q06240) (BM4147) [Arthur 1992]
Natural substrates and products in Enterococcus faecium BM4147: ATP + a protein -> ADP + a phosphoprotein (the two-component regulatory system VanS-VanR activates a promoter used for cotranscription of the vanH, vanA, and vanX resistance genes) [Arthur 1992]

Protein in Borreliella burgdorferi: cheA (Q44737) [Fraser 1997, Ge 1997, Trueba 1997]
Names used in Borreliella burgdorferi: chemotaxis protein cheA [Fraser 1997, Ge 1997, Trueba 1997]

Protein in Listeria innocua: cheA (Q92DW2) [Glaser 2001]
Names used in Listeria innocua: chemotaxis protein cheA [Glaser 2001]

Protein in Oceanobacillus iheyensis: kinC (Q8CXG3) [Takami 2002]
Names used in Oceanobacillus iheyensis: sporulation kinase C (sensor kinase) [Takami 2002]

Protein in Campylobacter jejuni: studied in [Parkhill 2000]
Names used in Campylobacter jejuni: chemotaxis histidine kinase [Parkhill 2000]

Protein in Halalkalibacterium halodurans: citS (Q9RC53) [Takami 1999]
Names used in Halalkalibacterium halodurans: sensor protein citS [Takami 1999]

Protein in Cucumis sativus: ETR1 (Q9SSY6) [Yamasaki 2000]
Names used in Cucumis sativus: ethylene receptor (CS-ETR1) [Yamasaki 2000]

Protein in Synechococcus elongatus PCC 7942: PCC7942 [Vakonakis 2004]
Natural substrates and products in Synechococcus elongatus PCC 7942: ATP + protein L-histidine -> ADP + protein N-phospho-L-histidine (the circadian clock-associated histidine kinase SasA is necessary for rubustness of the circadian rhythm of gene expression and involved in clock output) [Vakonakis 2004]

Protein in Xanthomonas oryzae pv. oryzae PXO99: studied in [Stolov 2007]
Substrates and products in Xanthomonas oryzae pv. oryzae PXO99: full-length His-RaxH shows autophosphorylation activities [Stolov 2007]

Protein in Pseudomonas syringae DC3000: studied in [Swartz 2007]
Substrates and products in Pseudomonas syringae DC3000: upon illumination in the presence of ATP, the enzyme undergoes autophosphorylation [Swartz 2007]

Protein in Streptococcus pneumoniae D39 / ATCC 7466: hk02 (Q9S1J9) [Li 2009a]
Substrates and products in Streptococcus pneumoniae D39 / ATCC 7466: ATP + VicR protein L-histidine -> ADP + VicR protein N-phospho-L-histidine [Li 2009a]

Protein in Oryza sativa: studied in [Karan 2009]
Names used in Oryza sativa: sensory histidine kinase [Karan 2009]

Protein in Candida albicans REP36-1: studied in [Li 2009b]
Substrates and products in Candida albicans REP36-1: Cek1p phosphorylation via Sho1p does not require histidine kinase Chk1p [Li 2009b]

Protein in Alternaria alternata EV-MIL31: D3J125 [Lin 2010]
Natural substrates and products in Alternaria alternata EV-MIL31: AaHSK1 may interact with AaHOG1 at post-translational levels [Lin 2010]

Protein in Clostridium perfringens SM101: Q0SWH0 [Freedman 2019]
Substrates and products in Clostridium perfringens SM101: ATP + Spo0A-L-histidine -> ADP + Spo0A-N-phospho-L-histidine [Freedman 2019]

Protein in Pseudomonas aeruginosa DSM 22644: PA2524 (Q9I0V9) [Wang 2017]; gacS (G3XD98) [Ali-Ahmad 2017]

Protein in Bradyrhizobium japonicum USDA 110: nodV (P15939) (strain USDA110) [Kaneko 2002]

Protein in Staphylococcus carnosus M1: studied in [Kamps 2004]

References:
[Diep 1995] Diep, D.B.; Havarstein, L.S.; Nes, I.F. A bacteriocin-like peptide induces bacteriocin synthesis in Lactobacillus plantarum C11 (1995), Mol. Microbiol., 18, 631-639.
[Diep 1996] Diep, D.B.; Havarstein, L.S.; Nes, I.F. Characterization of the locus responsible for the bacteriocin production in Lactobacillus plantarum C11 (1996), J. Bacteriol., 178, 4472-4483.
[Diep 1994] Diep, D.B.; Havarstein, L.S.; Nissen-Meyer, J.; Nes, I.F. The gene encoding plantaricin A, a bacteriocin from Lactobacillus plantarum C11, is located on the same transcription unit as an agr-like regulatory system (1994), Appl. Environ. Microbiol., 60, 160-166.
[Supply 1997] Supply, P.; Magdalena, J.; Himpens, S.; Locht, C. Identification of novel intergenic repetitive units in a mycobacterial two-component system operon (1997), Mol. Microbiol., 26, 991-1003.
[Jones 1997] Jones, A.L.; DeShazer, D.; Woods, D.E. Identification and characterization of a two-component regulatory system involved in invasion of eukaryotic cells and heavy-metal resistance in Burkholderia pseudomallei (1997), Infect. Immun., 65, 4972-4977.
[Brandenburg.S.A.; Williamson 1998] Brandenburg.S.A.; Williamson, C.L.; Slocum, R.D. Characterization of a cDNA encoding the small subunit of Arabidopsis carbamoyl phosphate synthetase (accession no. U73175) (PGR 98-087) (1998), Plant Physiol., 117, 717-720.
[Jin 2002] Jin, Q.; Yuan, Z.; Xu, J.; Wang, Y.; et al. Genome sequence of Shigella flexneri 2a: insights into pathogenicity through comparison with genomes of Escherichia coli K12 and O157 (2002), Nucleic Acids Res., 30, 4432-4441.
[Nixon 1986] Nixon, B.T.; Ronson, C.W.; Ausubel, F.M. Two-component regulatory systems responsive to environmental stimuli share strongly conserved domains with the nitrogen assimilation regulatory genes ntrB and ntrC (1986), Proc. Natl. Acad. Sci. USA, 83, 7850-7854.
[Morel 1989] Morel, P.; Powell, B.S.; Rogowsky, P.M.; Kado, C.I. Characterization of the virA virulence gene of the nopaline plasmid, pTiC58, of Agrobacterium tumefaciens (1989), Mol. Microbiol., 3, 1237-1246.
[Jayaratne 1993] Jayaratne, P.; Keenleyside, W.J.; MacLachlan, P.R.; Dodgson, C.; Whitfield, C. Characterization of rcsB and rcsC from Escherichia coli O9:K30:H12 and examination of the role of the rcs regulatory system in expression of group I capsular polysaccharides (1993), J. Bacteriol., 175, 5384-5394.
[Kaneko 2002] Kaneko, T.; Nakamura, Y.; Sato, S.; et al. Complete genomic sequence of nitrogen-fixing symbiotic bacterium Bradyrhizobium japonicum USDA110 (2002), DNA Res., 9, 189-197.
[Arico 1991] Arico, B.; Scarlato, V.; Monack, D.M.; Falkow, S.; Rappuoli, R. Structural and genetic analysis of the bvg locus in Bordetella species (1991), Mol. Microbiol., 5, 2481-2491.
[Maharaj 1989] Maharaj, R.; Rumbak, E.; Jones, W.A.; Robb, S.M.; Robb, F.T.; Woods, D.R. Nucleotide sequence of the Vibrio alginolyticus glnA region (1989), Arch. Microbiol., 152, 542-549.
[Steglitz-Morsdorf 1993] Steglitz-Morsdorf, U.; Morsdorf, G.; Kaltwasser, H. Cloning, heterologous expression, and sequencing of the Proteus vulgaris glnAntrBC operon and implications of nitrogen control on heterologous urease expression (1993), FEMS Microbiol. Lett., 106, 157-164.
[Harms 1993] Harms, N.; Reijnders, W.N.; Anazawa, H.; van der Palen, C.J.; van Spanning, R.J.; Oltmann, L.F.; Stouthamer, A.H. Identification of a two-component regulatory system controlling methanol dehydrogenase synthesis in Paracoccus denitrificans (1993), Mol. Microbiol., 8, 457-470.
[Churcher 1997] Churcher, C.; Bowman, S.; Badcock, K.; et al. The nucleotide sequence of Saccharomyces cerevisiae chromosome IX (1997), Nature, 387, 84-87.
[Maeda 1994] Maeda, T.; Wurgler-Murphy, S.M.; Saito, H. A two-component system that regulates an osmosensing MAP kinase cascade in yeast (1994), Nature, 369, 242-245.
[Ota 1993] Ota, I.M.; Varshavsky, A. A yeast protein similar to bacterial two-component regulators (1993), Science, 262, 566-569.
[Engelke 1994] Engelke, G.; Gutowski-Eckel, Z.; Kiesau, P.; Siegers, K.; Hammelmann, M.; Entian, K.D. Regulation of nisin biosynthesis and immunity in Lactococcus lactis 6F3 (1994), Appl. Environ. Microbiol., 60, 814-825.
[Lee 1989] Lee, T.Y.; Makino, K.; Shinagawa, H.; Amemura, M.; Nakata, A. Phosphate regulon in members of the family Enterobacteriaceae: comparison of the phoB-phoR operons of Escherichia coli, Shigella dysenteriae, and Klebsiella pneumoniae (1989), J. Bacteriol., 171, 6593-6599.
[Machado 1995] Machado, H.B.; Yates, M.G.; Funayama, S.; Rigo, L.U.; Steffens, M.B.; Souza, E.M.; Pedrosa, F.O. The ntrBC genes of Azospirillum brasilense are part of a nifR3-like-ntrB-ntrC operon and are negatively regulated (1995), Can. J. Microbiol., 41, 674-684.
[da Silva 2002] da Silva, A.C.; Ferro, J.A.; Reinach, F.C.; et al. Comparison of the genomes of two Xanthomonas pathogens with differing host specificities (2002), Nature, 417, 459-463.
[Tang 1991] Tang, J.L.; Liu, Y.N.; Barber, C.E.; Dow, J.M.; Wootton, J.C.; Daniels, M.J. Genetic and molecular analysis of a cluster of rpf genes involved in positive regulation of synthesis of extracellular enzymes and polysaccharide in Xanthomonas campestris pathovar campestris (1991), Mol. Gen. Genet., 226, 409-417.
[Cole 2001] Cole, S.T.; Eiglmeier, K.; Parkhill, J.; et al. Massive gene decay in the leprosy bacillus (2001), Nature, 409, 1007-1011.
[Nolling 2001] Nolling, J.; Breton, G.; Omelchenko, M.V.; Makarova, K.S.; Zeng, Q.; Gibson, R.; Lee, H.M.; Dubois, J.; Qiu, D.; Hitti, J.; Wolf, Y.I.; Tatusov, R.L.; Sabathe, F.; Doucette-Stamm, L.; Soucaille, P.; Daly, M.J.; Bennett, G.N.; Koonin, E.V.; Smith, D.R. Genome sequence and comparative analysis of the solvent-producing bacterium Clostridium acetobutylicum (2001), J. Bacteriol., 183, 4823-4838.
[Treuner-Lange 1997] Treuner-Lange, A.; Kuhn, A.; Durre, P. The kdp system of Clostridium acetobutylicum: cloning, sequencing, and transcriptional regulation in response to potassium concentration (1997), J. Bacteriol., 179, 4501-4512.
[Fraser 1998] Fraser, C.M.; Norris, S.J.; Weinstock, G.M.; et al. Complete genome sequence of Treponema pallidum, the syphilis spirochete (1998), Science, 281, 375-388.
[Greene 1997] Greene, S.R.; Stamm, L.V.; Hardham, J.M.; Young, N.R.; Frye, J.G. Identification, sequences, and expression of Treponema pallidum chemotaxis genes (1997), DNA Seq., 7, 267-284.
[Arthur 1992] Arthur, M.; Molinas, C.; Courvalin, P. The VanS-VanR two-component regulatory system controls synthesis of depsipeptide peptidoglycan precursors in Enterococcus faecium BM4147 (1992), J. Bacteriol., 174, 2582-2591.
[Van der Lelie 1997] Van der Lelie, D.; Schwuchow, T.; Schwidetzky, U.; Wuertz, S.; Baeyens, W.; Mergeay, M.; Nies, D.H. Two-component regulatory system involved in transcriptional control of heavy-metal homoeostasis in Alcaligenes eutrophus (1997), Mol. Microbiol., 23, 493-503.
[Fraser 1997] Fraser, C.M.; Casjens, S.; Huang, W.M.; et al. Genomic sequence of a Lyme disease spirochaete, Borrelia burgdorferi (1997), Nature, 390, 580-586.
[Ge 1997] Ge, Y.; Charon, N.W. An unexpected flaA homolog is present and expressed in Borrelia burgdorferi (1997), J. Bacteriol., 179, 552-556.
[Trueba 1997] Trueba, G.A.; Old, I.G.; Saint Girons, I.; Johnson, R.C. A cheA cheW operon in Borrelia burgdorferi, the agent of Lyme disease (1997), Res. Microbiol., 148, 191-200.
[Dons 1994] Dons, L.; Olsen, J.E.; Rasmussen, O.F. Characterization of two putative Listeria monocytogenes genes encoding polypeptides homologous to the sensor protein CheA and the response regulator CheY of chemotaxis (1994), DNA Seq., 4, 301-311.
[Glaser 2001] Glaser, P.; Frangeul, L.; Buchrieser, C.; et al. Comparative genomics of Listeria species (2001), Science, 294, 849-852.
[Takami 2002] Takami, H.; Takaki, Y.; Uchiyama, I. Genome sequence of Oceanobacillus iheyensis isolated from the Iheya Ridge and its unexpected adaptive capabilities to extreme environments (2002), Nucleic Acids Res., 30, 3927-3935.
[Salanoubat 2002] Salanoubat, M.; Genin, S.; Artiguenave, F.; Gouzy, J.; et al. Genome sequence of the plant pathogen Ralstonia solanacearum (2002), Nature, 415, 497-502.
[Parkhill 2000] Parkhill, J.; Wren, B.W.; Mungall, K.; et al. The genome sequence of the food-borne pathogen Campylobacter jejuni reveals hypervariable sequences (2000), Nature, 403, 665-668.
[Takami 1999] Takami, H.; Takaki, Y.; Nakasone, K.; Sakiyama, T.; Maeno, G.; Sasaki, R.; Hirama, C.; Fuji, F.; Masui, N. Genetic analysis of the chromosome of alkaliphilic Bacillus halodurans C-125 (1999), Extremophiles, 3, 227-233.
[Davis 1999] Davis, S.J.; Vener, A.V.; Vierstra, R.D. Bacteriophytochromes: phytochrome-like photoreceptors from nonphotosynthetic eubacteria (1999), Science, 286, 2517-2520.
[White 1999] White, O.; Eisen, J.A.; Heidelberg, J.F.; Hickey, E.K.; et al. Genome sequence of the radioresistant bacterium Deinococcus radiodurans R1 (1999), Science, 286, 1571-1577.
[Yamasaki 2000] Yamasaki, S.; Fujii, N.; Takahashi, H. The ethylene-regulated expression of CS-ETR2 and CS-ERS genes in cucumber plants and their possible involvement with sex expression in flowers (2000), Plant Cell Physiol., 41, 608-616.
[Mita 1998] Mita, S.; Kawamura, S.; Yamawaki, K.; Nakamura, K.; Hyodo, H. Differential expression of genes involved in the biosynthesis and perception of ethylene during ripening of passion fruit (Passiflora edulis Sims) (1998), Plant Cell Physiol., 39, 1209-1217.
[Motoyama 2005] Motoyama, T.; Ohira, T.; Kadokura, K.; Ichiishi, A.; Fujimura, M.; Yamaguchi, I.; Kudo, T. An Os-1 family histidine kinase from a filamentous fungus confers fungicide-sensitivity to yeast (2005), Curr. Genet., 47, 298-306.
[Vakonakis 2004] Vakonakis, I.; Klewer, D.A.; Williams, S.B.; Golden, S.S.; LiWang, A.C. Structure of the N-terminal domain of the circadian clock-associated histidine kinase SasA (2004), J. Mol. Biol., 342, 9-17.
[Kamps 2004] Kamps, A.; Achebach, S.; Fedtke, I.; Unden, G.; Goetz, F. Staphylococcal NreB: An O2-sensing histidine protein kinase with an O2-labile iron-sulphur cluster of the FNR type (2004), Mol. Microbiol., 52, 713-723.
[Khorchid 2006] Khorchid, A.; Ikura, M. Bacterial histidine kinase as signal sensor and transducer (2006), Int. J. Biochem. Cell Biol., 38, 307-312.
[Stolov 2007] Stolov, A.; Valverde, A.; Ronald, P.; Burdman, S. Purification of soluble and active RaxH, a transmembrane histidine protein kinase from Xanthomonas oryzae pv. oryzae required for AvrXa21 activity (2007), Mol. Plant Pathol., 8, 93-101.
[Swartz 2007] Swartz, T.E.; Tseng, T.; Frederickson, M.A.; Paris, G.; Comerci, D.J.; Rajashekara, G.; Kim, J.; Mudgett, M.B.; Splitter, G.A.; Ugalde, R.A.; Goldbaum, F.A.; Briggs, W.R.; Bogomolni, R.A. Blue-light-activated histidine kinases: Two-component sensors in Bacteria (2007), Science, 317, 1090-1093.
[Fernandez-Pinar 2008] Fernandez-Pinar, R.; Ramos, J.L.; Rodríguez-Herva, J.J.; Espinosa-Urgel, M. A two-component regulatory system integrates redox state and population density sensing in Pseudomonas putida (2008), J. Bacteriol., 190, 7666-7674.
[Li 2009a] Li, N.; Wang, F.; Niu, S.; Cao, J.; Wu, K.; Li, Y.; Yin, N.; Zhang, X.; Zhu, W.; Yin, Y. Discovery of novel inhibitors of Streptococcus pneumoniae based on the virtual screening with the homology-modeled structure of histidine kinase (VicK) (2009), BMC Microbiol., 9, 129.
[Karan 2009] Karan, R.; Singla-Pareek, S.L.; Pareek, A. Histidine kinase and response regulator genes as they relate to salinity tolerance in rice (2009), Funct. Integr. Genomics, 9, 411-417.
[Li 2009b] Li, D.; Williams, D.; Lowman, D.; Monteiro, M.A.; Tan, X.; Kruppa, M.; Fonzi, W.; Roman, E.; Pla, J.; Calderone, R. The Candida albicans histidine kinase Chk1p: signaling and cell wall mannan (2009), Fungal Genet. Biol., 46, 731-741.
[Quaranta 2009] Quaranta, D.; McEvoy, M.M.; Rensing, C. Site-directed mutagenesis identifies a molecular switch involved in copper sensing by the histidine kinase CinS in Pseudomonas putida KT2440 (2009), J. Bacteriol., 191, 5304-5311.
[Fazil 2009] Fazil, M.H.; Kumar, S.; Subbarao, N.; Pandey, H.P.; Singh, D.V. Homology modelling of a sensor histidine kinase from Aeromonas hydrophila (2009), J. Mol. Model., 16, 1003-1009.
[Wang 2009] Wang, F.; Tao, J.; Qian, Z.; You, S.; Dong, H.; Shen, H.; Chen, X.; Tang, S.; Ren, S. A histidine kinase PmHHK1 regulates polar growth, sporulation and cell wall composition in the dimorphic fungus Penicillium marneffei (2009), Mycol. Res., 113, 915-923.
[Yuan 2016] Yuan, L.; Liu, Z.; Song, X.; Johnson, C.; Yu, X.; Sundaresan, V. The CKI1 histidine kinase specifies the female gametic precursor of the endosperm (2016), Dev. Cell, 37, 34-46.
[Lin 2010] Lin, C.H.; Chung, K.R. Specialized and shared functions of the histidine kinase- and HOG1 MAP kinase-mediated signaling pathways in Alternaria alternata, a filamentous fungal pathogen of citrus (2010), Fungal Genet. Biol., 47, 818-827.
[Pham 2012] Pham, J.; Liu, J.; Bennett, M.H.; Mansfield, J.W.; Desikan, R. Arabidopsis histidine kinase 5 regulates salt sensitivity and resistance against bacterial and fungal infection (2012), New Phytol., 194, 168-180.
[Deng 2010] Deng, Y.; Dong, H.; Mu, J.; Ren, B.; Zheng, B.; Ji, Z.; Yang, W.C.; Liang, Y.; Zuo, J. Arabidopsis histidine kinase CKI1 acts upstream of histidine phosphotransfer proteins to regulate female gametophyte development and vegetative growth (2010), Plant Cell, 22, 1232-1248.
[Wang 2013a] Wang, C.; Sang, J.; Wang, J.; Su, M.; Downey, J.S.; Wu, Q.; Wang, S.; Cai, Y.; Xu, X.; Wu, J.; Senadheera, D.B.; Cvitkovitch, D.G.; Chen, L.; Goodman, S.D.; Han, A. Mechanistic insights revealed by the crystal structure of a histidine kinase with signal transducer and sensor domains (2013), PLoS Biol., 11, e1001493.
[Sycz 2015] Sycz, G.; Carrica, M.C.; Tseng, T.S.; Bogomolni, R.A.; Briggs, W.R.; Goldbaum, F.A.; Paris, G. LOV histidine kinase modulates the general stress response system and affects the virB operon expression in Brucella abortus (2015), PLoS ONE, 10, e0124058.
[Freedman 2019] Freedman, J.; Li, J.; Mi, E.; McClane, B. Identification of an important orphan histidine kinase for the initiation of sporulation and enterotoxin production by Clostridium perfringens type F strain SM101 (2019), mBio, 10, e02674 .
[Boehmer 2020] Boehmer, I.; Spadinger, A.; Ebel, F. Functional comparison of the group III hybrid histidine kinases TcsC of Aspergillus fumigatus and NikA of Aspergillus nidulans (2020), Med. Mycol., 58, 362-371 .
[Pokhrel 2018] Pokhrel, A.R.; Nguyen, H.T.; Dhakal, D.; Chaudhary, A.K.; Sohng, J.K. Implication of orphan histidine kinase (OhkAsp) in biosynthesis of doxorubicin and daunorubicin in Streptomyces peucetius ATCC 27952 (2018), Microbiol. Res., 214, 37-46 .
[Wang 2017] Wang, D.; Chen, W.; Huang, S.; He, Y.; Liu, X.; Hu, Q.; Wei, T.; Sang, H.; Gan, J.; Chen, H. Structural basis of Zn(II) induced metal detoxification and antibiotic resistance by histidine kinase CzcS in Pseudomonas aeruginosa (2017), PLoS Pathog., 13, e1006533 .
[Ali-Ahmad 2017] Ali-Ahmad, A.; Fadel, F.; Sebban-Kreuzer, C.; Ba, M.; Pelissier, G.D.; Bornet, O.; Guerlesquin, F.; Bourne, Y.; Bordi, C.; Vincent, F. Structural and functional insights into the periplasmic detector domain of the GacS histidine kinase controlling biofilm formation in Pseudomonas aeruginosa (2017), Sci. Rep., 7, 11262 .